MNXR153253: Precorrin-4 C11-methyltransferase

Reaction: S-adenosyl-L-homocysteine + Cobalt-precorrin 5 = S-adenosyl-L-methionine + 7 H(+) + Cobalt-precorrin 4
Mass and charge balanced.
Compounds:
- S-adenosyl-L-homocysteine (MNXM1102167; chebi:57856), C14H20N6O5S, charge 0, SMILES NC1=NC=NC2=C1N=CN2[C@@H]1O[C@H](CSCC[C@H]([NH3+])C(=O)[O-])[C@@H](O)[C@H]1O
- Cobalt-precorrin 5 (MNXM736806; biggM:copre5), C45H53CoN4O16, charge 1, SMILES CC1OC(=O)C[C@@]2(C)[C@H](CCC(=O)O)C3=CC4=NC(=C(CCC(=O)O)[C@]4(C)CC(=O)O)C[C@]4(C)N=C(/C=C5\N=C(C(CC(=O)O)[C@@]5(C)CCC(=O)O)C12[N-]3)C(CCC(=O)O)=C4CC(=O)O.[Co+2]
- S-adenosyl-L-methionine (MNXM1363767; chebi:59789), C15H23N6O5S, charge 1, SMILES C[S+](CC[C@H]([NH3+])C(=O)[O-])C[C@H]1O[C@@H](N2C=NC3=C2N=CN=C3N)[C@H](O)[C@@H]1O
- H(+) (MNXM1; mnx:PROTON), H, charge 1, SMILES [H+]
- Cobalt-precorrin 4 (MNXM732835; biggM:copre4), C44H43CoN4O16, charge -7, SMILES CC1OC(=O)C[C@@]2(C)[C@H](CCC(=O)[O-])C3=CC4=[N+]5C(=CC6=C(CC(=O)[O-])C(CCC(=O)[O-])=C7CC8=[N+]9C(=C(CC(=O)[O-])[C@@]8(C)CCC(=O)[O-])C12N3[Co-2]95N67)[C@@H](CCC(=O)[O-])[C@]4(C)CC(=O)[O-]
EC numbers: 2.1.1.133 (precorrin-4 C(11)-methyltransferase)

The same reaction in each source database:
- BiGG CPC4MT (Precorrin-4 C11-methyltransferase): S-Adenosyl-L-homocysteine + H+ + Cobalt-precorrin 5 = S-Adenosyl-L-methionine + Cobalt-precorrin 4
